MNXR149586: dTDP-3-dimethylamino-3,4,6-trideoxy-alpha-D-glucopyranose:narbonolide 3-dimethylamino-4,6-dideoxy-alpha-D-glucosyltransferase

Reaction: dTDP + H(+) + narbomycin = dTDP-alpha-D-desosamine + narbonolide
Mass and charge balanced.
Compounds:
- dTDP (MNXM152; chebi:58369), C10H13N2O11P2, charge -3, SMILES CC1=CN([C@H]2C[C@H](O)[C@@H](COP(=O)([O-])OP(=O)([O-])[O-])O2)C(=O)NC1=O
- H(+) (MNXM1; mnx:PROTON), H, charge 1, SMILES [H+]
- narbomycin (MNXM739111; chebi:76801), C28H48NO7, charge 1, SMILES CC[C@H]1OC(=O)[C@H](C)C(=O)[C@H](C)[C@@H](O[C@@H]2O[C@H](C)C[C@H]([NH+](C)C)[C@H]2O)[C@@H](C)C[C@@H](C)C(=O)/C=C/[C@H]1C
- dTDP-alpha-D-desosamine (MNXM1556; chebi:63260), C18H30N3O13P2, charge -1, SMILES CC1=CN([C@H]2C[C@H](O)[C@@H](COP(=O)([O-])OP(=O)([O-])O[C@H]3O[C@H](C)C[C@H]([NH+](C)C)[C@H]3O)O2)C(=O)NC1=O
- narbonolide (MNXM7588; chebi:29650), C20H32O5, charge 0, SMILES CC[C@H]1OC(=O)[C@H](C)C(=O)[C@H](C)[C@@H](O)[C@@H](C)C[C@@H](C)C(=O)/C=C/[C@H]1C
EC numbers: 2.4.1.277 (10-deoxymethynolide desosaminyltransferase)

The same reaction in each source database:
- KEGG R06461 (dTDP-3-dimethylamino-3,4,6-trideoxy-alpha-D-glucopyranose:narbonolide 3-dimethylamino-4,6-dideoxy-alpha-D-glucosyltransferase): Narbonolide + dTDP-D-desosamine <=> Narbomycin + dTDP
- MetaCyc RXN-15102: dTDP-D-desosamine + narbonolide => narbomycin + dTDP + H+
- ModelSEED rxn04322 (dTDP-3-dimethylamino-3,4,6-trideoxy-alpha-D-glucopyranose:narbonolide 3-dimethylamino-4,6-dideoxy-alpha-D-glucosyltransferase; R06461): dTDP-D-desosamine + Narbonolide = dTDP + Narbomycin
- ModelSEED rxn39727 (dTDP-3-dimethylamino-3,4,6-trideoxy-alpha-D-glucopyranose:narbonolide 3-dimethylamino-4,6-dideoxy-alpha-D-glucosyltransferase): dTDP-alpha-D-desosamine + Narbonolide = dTDP + Narbomycin
